MNXR204337: reaction in the MetaNetX namespace

Reaction: (S)-carnitine + (2E,4Z)-decadienoyl-CoA = (4S)-4-[(2E,4Z)-2,4-Decadienoyloxy]-4-(trimethylammonio)butanoate + CoA
Mass and charge balanced.
Compounds:
- (S)-carnitine (MNXM1105736; chebi:11060), C7H15NO3, charge 0, SMILES C[N+](C)(C)C[C@@H](O)CC(=O)[O-]
- (2E,4Z)-decadienoyl-CoA (MNXM1601; chebi:137593), C31H46N7O17P3S, charge -4, SMILES CCCCC/C=C\C=C\C(=O)SCCNC(=O)CCNC(=O)[C@H](O)C(C)(C)COP(=O)([O-])OP(=O)([O-])OC[C@H]1O[C@@H](N2C=NC3=C2N=CN=C3N)[C@H](O)[C@@H]1OP(=O)([O-])[O-]
- (4S)-4-[(2E,4Z)-2,4-Decadienoyloxy]-4-(trimethylammonio)butanoate (MNXM1368301; chebi:177713), C17H29NO4, charge 0, SMILES CCCCC/C=C\C=C\C(=O)O[C@@H](CCC(=O)[O-])[N+](C)(C)C
- CoA (MNXM727276; chebi:57287), C21H32N7O16P3S, charge -4, SMILES CC(C)(COP(=O)([O-])OP(=O)([O-])OC[C@H]1O[C@@H](N2C=NC3=C2N=CN=C3N)[C@H](O)[C@@H]1OP(=O)([O-])[O-])[C@@H](O)C(=O)NCCC(=O)NCCS

The same reaction in each source database:
- VMH C102CPT1: L-Carnitine + decadienoylcoa => Coenzyme A + decadienoyl carnitine
